folpet
Cyprinus carpio, Comparative Toxicogenomics Database, MeSH C005020

Folpet results in increased expression of mRNA:
- CAT, GPX1, SOD1 (PMID 36283647)

Folpet results in increased activity of protein:
- GPT (PMID 36283647)

Folpet affects the expression of mRNA:
- HSP70 (PMID 36283647)

Effects on cell and tissue processes:
- folpet results in increased alkaline phosphatase activity, in Serum (PMID 36283647)
- folpet results in increased DNA catabolic process, endonucleolytic, in Blood Cells (PMID 36283647)
- folpet affects glucose metabolic process, in Serum (PMID 36283647)
- [folpet affects glucose metabolic process] which results in increased abundance of Glucose, in Serum (PMID 36283647)
- folpet results in increased lactate dehydrogenase activity, in Serum (PMID 36283647)
- folpet results in increased L-aspartate:2-oxoglutarate aminotransferase activity, in Serum (PMID 36283647)
